IGHE: pathway-derived functional interactions
Reactome functional interaction network. Organism: Homo sapiens.

- IGHE acts on [activation, catalysis, same reaction] VAV1.
- IGHE acts on [activation, catalysis] GAB2, GRB2, ITK, LAT, LAT2, LCP2, PLCG1, SHC1, SOS1.
- IGHE acts on [activation] CBL, CBLB, FER, HCLS1, NFATC2, PIK3CA, PIK3R1, PLA2G4A, PLD2, PTK2, SPHK1.
- IGHE acts on [catalysis] GRAP2, PLCG2, PRKCQ, TEC, VAV2, VAV3.
- IGHE acts on and is acted on by [activation] KLRG1, PTPN11.
- IGHE inhibits (-) [inhibition] FOS, JUN.
- IGHE inhibits (-) and is acted on by [activation, inhibition] MAPK8.
- IGHE is acted on by [activation, catalysis, inhibition] BTK.
- IGHE is functionally linked, without direction, to [same complex, shared input] FCER1A, FCER1G, FYN, LYN, MS4A2, SYK, WIPF1.
- IGHE is functionally linked, without direction, to [same complex] IGHV, IGHV1-2, IGHV1-46, IGHV1-69, IGHV2-5, IGHV2-70, IGHV3-11, IGHV3-13, IGHV3-23, IGHV3-30, IGHV3-33, IGHV3-48, IGHV3-53, IGHV3-7, IGHV3-9, IGHV4-34, IGHV4-39, IGHV4-59, IGHV7-81, IGKC, IGKV1-12, IGKV1-16, IGKV1-17, IGKV1-33, IGKV1-39, IGKV1-5, IGKV1D-12, IGKV1D-16, IGKV2-29, IGKV2-30, IGKV2D-28, IGKV2D-30, IGKV2D-40, IGKV3-11, IGKV3-15, IGKV3-20, IGKV3D-20, IGKV4-1, IGKV5-2, IGLC1, IGLC2, IGLC3, IGLC6, IGLC7, IGLV, IGLV1-40, IGLV1-44, IGLV1-47, IGLV1-51, IGLV2-11, IGLV2-14, IGLV2-23, IGLV2-8, IGLV3-1, IGLV3-19, IGLV3-21, IGLV3-25, IGLV3-27, IGLV6-57, IGLV7-43, V1-11, V1-13, V1-16, V1-20, V1-3, V1-5, V1-7, V1-9, V2-11, V2-15, V2-17, V2-19, V2-8, V3-2, V3-3, V3-4, V4-1, V4-2, V4-6, V5-1, V5-4, V5-6.